SHH
Organism: Homo sapiens

Complexes listed under this subunit:
SHH x2 [PDB; PDB:3m1n]
SHH, HHIP x2 [PDB; PDB:3ho5]
SHH, HHAT [PDB; PDB:7urf, PDB:7mhz]